Transport systems of one family in the Transporter Classification Database (α-Type Channels).

Cytochrome c, CycS, of 105 aas. (see family description for details of pore formation.
  Example: Cytochrome c of Homo sapiens
  Substrates: ion
  Protein: CYCS (P99999) - Cytochrome c - Homo sapiens (Human) - Mitochondrion intermembrane space

Cytochrome c of 238 aas and 1 N-terminal TMS.
  Example: Cyt c of Rhodovulum sulfidophilum
  Protein: WP_060835248.1 - cytochrome C - Rhodovulum sulfidophilum

Cytochrome c class I precursor of 123 aas and 1 N-terminal TMS.
  Example: Cyt c of Candidatus Tokpelaia sp.
  Protein: RCL04097.1 - MAG: cytochrome c class I precursor - Candidatus Tokpelaia sp. JSC189

This is The Azolectin:Cytochrome C Pore (ACCP) Family (TC 1.A.132).